Organism: Acinetobacter baylyi (strain ATCC 33305 / BD413 / ADP1)

Sub-pathway: phosphatidylethanolamine from CDP-diacylglycerol
Step 2 of 2: Phosphatidylserine decarboxylase proenzyme, gene psd (ACIAD3560), UniProt Q6F6W3, EC 4.1.1.65
  a 1,2-diacyl-sn-glycero-3-phospho-L-serine + H(+) = a 1,2-diacyl-sn-glycero-3-phosphoethanolamine + CO2 [RHEA:20828]
  Cofactors: pyruvate
  Location: Cell membrane; Peripheral membrane protein
  Evidence for the pathway: by sequence model

Pathway: phosphatidylethanolamine biosynthesis (phospholipid metabolism) in Acinetobacter baylyi (strain ATCC 33305 / BD413 / ADP1).
